Text mining of the figure suggests these Homo sapiens genes: TLR6, TLR2, TLR4, MYD88, TBK1, TLR3, IRF3

Caption: Dehydroandrographolide (DAG) suppresses Toll-like receptor (TLR) signaling by inhibiting both MyD88- and TRIF-dependent pathways. This dual blockade attenuates downstream activation of NF-κB and IRF3, leading to reduced expression of pro-inflammatory mediators such as iNOS, COX-2, IFNβ, and IP-10. These findings highlight DAG as a potential anti-inflammatory agent derived from Andrographis paniculata
Paper: Dehydroandrographolide attenuates Toll-like receptor signaling by dual inhibition of MyD88- and TRIF-dependent pathways. Ye Eun Lee, et al. Sci Rep. 2026;16(NA). PMC13243577, F9
Pathway figure: Dehydroandrographolide (DAG) suppresses Toll-like receptor (TLR) signaling by inhibiting both MyD88- and TRIF-dependent pathways
